# hsa-miR-1247-3p

Organism: Mus musculus
Source: miRTarBase
Content: experimentally tested microRNA to target interactions; genes are those of the organism named

Weak evidence from HITS-CLIP聽, PMID 24038734 (2):
Srsf1, Fut1
